Protein: Cdk4 (cyclin dependent kinase 4)
Species: Mus musculus
Database: PhosphoSitePlus regulatory sites
Protein type: Cell cycle regulation; EC 2.7.11.22; KINASE; Kinase, protein; Protein kinase, CMGC; Protein kinase, Ser/Thr (non-receptor)
UniProt: P30285

Modified sites with a known effect (1):
- T172 phosphorylation: YSYQMALtPVVVTLW | domain Pkinase | function: enzymatic activity, induced | PMID 8139570
